MNXR197355: kaempferol 4'-O-methyltransferase

Reaction: S-adenosyl-L-homocysteine + acacetin + H(+) = (S)-S-adenosyl-L-methionine + apigenin
Mass and charge balanced.
EC numbers: 2.1.1.155 (kaempferol 4'-O-methyltransferase)

The same reaction in each source database:
- SABIO-RK 3354: S-Adenosyl-L-methionine + Apigenin = S-Adenosyl-L-homocysteine + Acacetin
